Relations of Homo sapiens UFSP2 in Comparative Toxicogenomics Database, through Pathway Commons

UFSP2 is affected by 2,2',4,4'-Tetrabromodiphenyl ether [PMID 31675489]; 2,4,6-tribromophenol [PMID 31675489]; 2,4-dibromophenyl 2,4,6-tribromophenyl ether [PMID 31675489]; 2-methylcholine [PMID 21179406]; 3,3',5,5'-tetrabromobisphenol A [PMID 31675489]; Lactic Acid [PMID 30851411]; all-trans-retinoic acid [PMID 33167477]; aristolochic acid A [PMID 33212167]; benzo[a]pyrene [PMID 27901495]; cyclosporin A [PMID 25562108]; decabromodiphenyl ether [PMID 31675489]; dicrotophos [PMID 28302478]; glycidyl methacrylate [PMID 36641056]; ivermectin [PMID 32959892]; paracetamol [PMID 29067470]; quercetin [PMID 21632981]; temozolomide [PMID 31758290]; tunicamycin [PMID 29453283]; valproic acid [PMID 15901671, 23179753, 25979313].